# homeodomain interacting protein kinase 3
Class: enzyme
Family: HIPK subfamily
Genes: human HIPK3; mouse Hipk3; rat Hipk3

Ligands:
- silmitasertib (inhibitor, inhibition; pIC50 7.3; human; PMID 21174434)